# SO1415 regulon

Organism: Shewanella sediminis HAW-EB3
Source: RegPrecise 3
Regulator type: Transcription factor
Regulation mode: repressor
Size: 6 genes in 3 operons
Method: comparative genomics reconstruction; positions are relative to the first gene's start codon

Regulated operons:
- SO1415. Site: ATTCGTGAAGCAGATCTCGAAG at -259 (score 5.9). Genes: SO1415 (Ssed_4183): Transcriptional regulator, TetR family.
- SO1410. Site: ATTCGCGAGCTCTGTCACGAAT at -154 (score 6). Genes: SO1410 (Ssed_4188): periplasmic RmlC-type Cupin domain family protein.
- SO1414-SO1413-SO1412-SO1411. Site: CTTCGAGATCTGCTTCACGAAT at -116 (score 5.9). Genes: SO1414 (Ssed_4184): Flavocytochrome c flavin subunit; SO1413 (Ssed_4185): Flavocytochrome c heme subunit; SO1412 (Ssed_4186): outer membrane beta barrel protein; SO1411 (Ssed_4187): conserved hypothetical outer membrane protein.

Regulator family: TetR
Regulator locus tag: Ssed_4183
Regulog: SO1415 - Shewanellaceae
